iSF_1195: Tyrosine metabolism
Organism: Shigella flexneri 2a str. 301
1 reaction and 1 gene.

- 2-Oxohept-3-ene-1,7-dioate + H2O → 2,4-Dihydroxyhept-2-enedioate in the cytosol. 2-oxo-hept-3-ene-1,7-dioate hydratase (EC 4.2.1.-), encoded by hpaH [SF4380].